Pathway figure: Simplified illustration highlighting the potential role of phytochemicals in inhibiting inflammation-induced tumors
Paper: Targeting inflammation in cancer therapy: from mechanistic insights to emerging therapeutic approaches. Saad Bakrim, et al. J Transl Med. 2025;23(NA). PMC12107871, F6

Caption: Simplified illustration highlighting the potential role of phytochemicals in inhibiting inflammation-induced tumors. Tumor-associated inflammation can be significantly reduced by specifically targeting inflammatory cytokines. Levels of MCP-1, TNF-α, IL-1β, IL-6, COX-2, and PGE2 can all be lowered by phytochemicals, including quercetin, resveratrol, curcumin, sulforaphane, epigallocatechin gallate (EGCG), and lycopene demonstrating their anti-inflammatory capabilities in the context of chronic inflammation. These effects lead to the regulation of the PI3K/Akt, NF-κB/STAT3, and Wnt/β-catenin signaling pathways by these phytochemicals, which could inhibit cancer initiation, proliferation, angiogenesis, invasion, and metastasis. Abbreviations: PGE2, prostaglandin E2; COX-2, cyclooxygenase-2; MMPs, matrix metalloproteinases; MCP-1, monocyte chemoattractant protein-1; STAT3, signal transducer and activator of transcription 3; TNF-α, receptor-associated factor-α; IL, interleukin; PI3K, phosphoinositide 3-kinase; Akt, protein kinase B; TME, tumor microenvironment
